Ortholog: BAHD acyltransferase
KEGG ortholog K19747
Symbol: DCR
EC: 2.3.1.-

## Functional classification
* KEGG Orthology (KO) > Not Included in Pathway or Brite > Unclassified: metabolism > Enzymes with EC numbers

## Genes in model organisms
* Arabidopsis thaliana (thale cress): PEL3
* Oryza sativa japonica (Japanese rice): 4346335

## References
* Panikashvili D et al. The Arabidopsis DCR encoding a soluble BAHD acyltransferase is required for cutin polyester formation and seed hydration properties. Plant Physiol 151:1773-89 (2009) doi:10.1104/pp.109.143388
